Anticancer effects of SBAs in gastric cancer (GC)
Carcinogenic and anticancer activities of microbiota-derived secondary bile acids. Mobina Kouhzad, et al. Front Oncol. 2025;15(NA). PMC11813773, F4

Anticancer effects of SBAs in gastric cancer (GC). TCDCA: suppresses gastric cancer proliferation and invasion while inducing apoptosis. DCA: triggers apoptosis via the intrinsic mitochondrial-dependent, p53-mediated cell death pathway, characterized by an increased Bax/Bcl-2 ratio and disruption of mitochondrial membrane potential. Induces MUC2 expression, which inhibits tumor progression. UDCA: promotes apoptosis and autophagy, overcoming drug resistance. Both UDCA and DCA exhibit suppressive effects on gastric cancer cells by activating ERK signaling pathways. Inhibits invasion by suppressing chenodeoxycholic acid-induced PGE2 production and promotes apoptosis by activating death receptor 5 (DR5) within lipid rafts

Possible Homo sapiens genes, matched automatically to the figure's text: PNN, SRPX, HLA-DQA2, MUC2, TP53, TP63, TP73, BAX, BCL2
